Prdm12 (MGI:MGI:2685844)
GO-CAM causal activity model. Organism: Mus musculus.

Annotated activities:
- Prdm12 has histone chaperone activity; causally upstream of or within protein methylation [sequence orthology: PMID 26005867]
- Prdm12 has histone methyltransferase binding [sequence orthology: PMID 26005867]
- Prdm12 acts causally upstream of or within neuron projection development [sequence orthology: PMID 26005867]
- Prdm12 acts causally upstream of or within neurogenesis [direct assay: PMID 19050759]
- Prdm12 acts causally upstream of or within detection of temperature stimulus involved in sensory perception of pain [sequence orthology: PMID 26005867]
- Prdm12 acts causally upstream of or within sensory perception of pain [sequence orthology: PMID 26005867]
Other statements:
- Prdm12 (located in nucleus) [sequence orthology: PMID 26005867]